One subsystem of STM_v1_0, a genome-scale metabolic model of Salmonella enterica subsp. enterica serovar Typhimurium str. LT2: 12 reactions and 15 genes.

- S-Adenosyl-L-homocysteine + H2O → Adenine + S-Ribosyl-L-homocysteine in the cytosol. S-adenosylhomocysteine nucleosidase (EC 3.2.2.9), encoded by pfs.
- S-Ribosyl-L-homocysteine → 4,5-dihydroxy-2,3-pentanedione + L-Homocysteine in the cytosol. S-ribosylhomocysteine cleavage enzyme (EC 4.4.1.21), encoded by luxS.
- 4,5-dihydroxy-2,3-pentanedione → H2O + 4-hydroxy-5-methyl-3(2H)-furanone in the cytosol. 4,5-dihydroxy-2,3-pentanedione cyclization (spontaneous), spontaneous (no gene).
- 5-Methyltetrahydrofolate + L-Homocysteine → H+ + L-Methionine + 5,6,7,8-Tetrahydrofolate in the cytosol. Methionine synthase (EC 2.1.1.13), encoded by metH or metE.
- ATP + H2O + L-Methionine → S-Adenosyl-L-methionine + Phosphate + Diphosphate in the cytosol. Methionine adenosyltransferase (EC 2.5.1.6), encoded by metK.
- Hydrogen peroxide + L-Methionine → H2O + L-Methionine Sulfoxide in the cytosol. Methionine oxidation (spontaneous), spontaneous (no gene).
- L-Methionine Sulfoxide + Reduced thioredoxin → H2O + L-Methionine + Oxidized thioredoxin in the cytosol. L-methionine-S-oxide reductase (EC 1.8.4.14, 1.8.4.13), encoded by (msrA and trxC) or (msrA and trxA).
- Hydrogen peroxide + L-Methionine → H2O + L-methionine-R-sulfoxide in the cytosol. Methionine oxidation 2 (spontaneous), spontaneous (no gene).
- L-methionine-R-sulfoxide + Reduced thioredoxin → H2O + L-Methionine + Oxidized thioredoxin in the cytosol. L-methionine-R-sulfoxide reductase (EC 1.8.4.14), encoded by (yeaA and trxC) or (yeaA and trxA).
- L-Homoserine + Succinyl-CoA → CoA + O-Succinyl-L-homoserine in the cytosol. Homoserine O-succinyltransferase (EC 2.3.1.46), encoded by metA.
- L-Cysteine + O-Succinyl-L-homoserine → L-Cystathionine + H+ + Succinate in the cytosol. O-succinylhomoserine lyase (L-cysteine) (EC 2.5.1.48), encoded by metB or STM3624A.
- L-Cystathionine + H2O → L-Homocysteine + Ammonium + Pyruvate in the cytosol. Cystathionine b-lyase (EC 4.4.1.8), encoded by malY or metC or STM1557.

Subsystem: Methionine Metabolism